Curated chemical-gene interactions, Comparative Toxicogenomics Database
Organism: Homo sapiens

Interactions in context:
- [CYP1A1 protein co-treated with the compound] results in increased metabolism of 1,2,5,6-dibenzanthracene (PMID 8961944)
- [CYP1A1 protein co-treated with the compound] results in increased metabolism of 9,10-Dimethyl-1,2-benzanthracene (PMID 8961944)
- [CYP1A1 protein co-treated with the compound] results in increased metabolism of benz(a)anthracene (PMID 8961944)
- [CYP1A1 protein co-treated with the compound] results in increased metabolism of Benzo(a)pyrene (PMID 8961944)
- [CYP1A1 protein co-treated with the compound] results in increased metabolism of benzo(c)phenanthrene (PMID 8961944)
- [CYP1A1 protein co-treated with the compound] results in increased metabolism of chrysene (PMID 8961944)
- [CYP1A2 protein co-treated with the compound] results in increased metabolism of 1,2,5,6-dibenzanthracene (PMID 8961944)
- [CYP1A2 protein co-treated with the compound] results in increased metabolism of 9,10-Dimethyl-1,2-benzanthracene (PMID 8961944)
- [CYP1A2 protein co-treated with the compound] results in increased metabolism of benz(a)anthracene (PMID 8961944)
- [CYP1A2 protein co-treated with the compound] results in increased metabolism of Benzo(a)pyrene (PMID 8961944)
- [CYP1A2 protein co-treated with the compound] results in increased metabolism of benzo(c)phenanthrene (PMID 8961944)
- [CYP1A2 protein co-treated with the compound] results in increased metabolism of chrysene (PMID 8961944)

Compound: Trichloroepoxypropane (MeSH D014239)
